sucrose degradation V (sucrose alpha-glucosidase) (MetaCyc pathway; reactions matched in BKMS-react)

1. sucrose + H2O = D-fructose + alpha-D-glucose
   enzyme: oligo-1,6-glucosidase (EC 3.2.1.10) [Homo sapiens SI; Mus musculus Sis; Saccharomyces cerevisiae S288C IMA2, IMA5, IMA3, IMA1, IMA4; Bacillus subtilis subsp. subtilis str. 168 malL, ycdG, yugT]; fructan beta-(2,1)-fructosidase (EC 3.2.1.153); fructan beta-(2,6)-fructosidase (EC 3.2.1.154); alpha-glucosidase (EC 3.2.1.20) [Homo sapiens GANC, GAA, MGAM; Mus musculus Ganc, Gaa; Saccharomyces cerevisiae S288C MAL12, MAL32; Escherichia coli K-12 malZ]; beta-glucosidase (EC 3.2.1.21) [Homo sapiens GBA3; Escherichia coli K-12 bglX; Arabidopsis thaliana BGLU1, BGLU2, BGLU3, BGLU4, BGLU5, BGLU6, BGLU7, BGLU8, BGLU9, BGLU10, BGLU11, BGLU12]; alpha-galactosidase (EC 3.2.1.22) [Homo sapiens GLA, MYORG; Mus musculus Gla, Myorg; Escherichia coli K-12 melA; Arabidopsis thaliana AGAL1, AGAL2, AGAL3; Bacillus subtilis subsp. subtilis str. 168 melA]; beta-fructofuranosidase (EC 3.2.1.26) [Saccharomyces cerevisiae S288C SUC2; Arabidopsis thaliana CINV1, CINV2, CWINV1, CWINV2, CWINV4, CWINV5, BFRUCT3, BFRUCT4, INVA, INVB, INVC, INVD; Bacillus subtilis subsp. subtilis str. 168 sacA]; alpha,alpha-trehalase (EC 3.2.1.28) [Homo sapiens TREH; Mus musculus Treh; Saccharomyces cerevisiae S288C ATH1, NTH1, NTH2; Escherichia coli K-12 treA, treF; Arabidopsis thaliana TRE1]; glucan 1,4-alpha-glucosidase (EC 3.2.1.3) [Homo sapiens MGAM2; Saccharomyces cerevisiae S288C SGA1]; sucrose alpha-glucosidase (EC 3.2.1.48) [Homo sapiens SI; Mus musculus Sis]; 2,6-beta-fructan 6-levanbiohydrolase (EC 3.2.1.64) [Bacillus subtilis subsp. subtilis str. 168 levB]; levanase (EC 3.2.1.65); inulinase (EC 3.2.1.7); glucan 1,6-alpha-glucosidase (EC 3.2.1.70); endo-1,4-beta-xylanase (EC 3.2.1.8) [Arabidopsis thaliana XYN1, XYN2, XYN3, XYN4, At4g33820, XYN5; Bacillus subtilis subsp. subtilis str. 168 xynA]; fructan beta-fructosidase (EC 3.2.1.80) [Arabidopsis thaliana CWINV3, CWINV6; Bacillus subtilis subsp. subtilis str. 168 sacC]; glucan 1,3-alpha-glucosidase (EC 3.2.1.84) [Arabidopsis thaliana PSL5]; sucrose 6-phosphate hydrolase (EC 3.2.1.B3); phloretin hydrolase (EC 3.7.1.4); levansucrase (EC 2.4.1.10) [Bacillus subtilis subsp. subtilis str. 168 sacB]; 1,4-alpha-glucan 6-alpha-glucosyltransferase (EC 2.4.1.24); alpha-(1->3) branching sucrase (EC 2.4.1.362); amylosucrase (EC 2.4.1.4); inulosucrase (EC 2.4.1.9); sucrose:sucrose fructosyltransferase (EC 2.4.1.99)
   note: natural substrates
   ids: KEGG R00801,R00802,R06087,R06088; MetaCyc 3.2.1.48-RXN; SABIO-RK 1146,1147; BRENDA BS259710,BS322529,BS370071,BS374678
2. ATP + D-fructose = ADP + D-fructose 1-phosphate
   enzyme: ketohexokinase (EC 2.7.1.3) [Homo sapiens KHK; Mus musculus Khk]; 6-phosphofructokinase (EC 2.7.1.11) [Homo sapiens PFKL, PFKM, PFKP; Mus musculus Pfkl, Pfkm, Pfkp; Saccharomyces cerevisiae S288C PFK1, PFK2; Escherichia coli K-12 pfkA, pfkB; Arabidopsis thaliana PFK1, PFK2, PFK3, PFK4, PFK5, PFK6, PFK7; Bacillus subtilis subsp. subtilis str. 168 pfkA]
   note: natural substrates
   ids: KEGG R00866; MetaCyc KETOHEXOKINASE-RXN; SABIO-RK 576; BRENDA BR47769
3. D-Fructose 1-phosphate = Glycerone phosphate + D-glyceraldehyde
   enzyme: fructose-bisphosphate aldolase (EC 4.1.2.13) [Homo sapiens ALDOA, ALDOB, ALDOC; Mus musculus Aldoa, Aldob, Aldoc; Saccharomyces cerevisiae S288C FBA1; Escherichia coli K-12 fbaB, fbaA; Arabidopsis thaliana FBA4, FBA5, FBA6, FBA7, FBA8, FBA1, FBA2, FBA3; Bacillus subtilis subsp. subtilis str. 168 fbaA]
   note: natural substrates
   ids: KEGG R02568; MetaCyc RXN-8631; SABIO-RK 274; BRENDA BS1653
4. ATP + D-glyceraldehyde = ADP + D-glyceraldehyde 3-phosphate
   enzyme: triokinase (EC 2.7.1.28) [Homo sapiens TKFC; Mus musculus Tkfc; Saccharomyces cerevisiae S288C DAK1, DAK2]; glycerone kinase (EC 2.7.1.29) [Homo sapiens TKFC; Mus musculus Tkfc; Saccharomyces cerevisiae S288C DAK1, DAK2]
   note: natural substrates
   ids: KEGG R01059; MetaCyc TRIOKINASE-RXN; SABIO-RK 15484,579; BRENDA BR47767,BS357427,BS357436
5. D-Glyceraldehyde 3-phosphate = glycerone phosphate
   enzyme: triose-phosphate isomerase (EC 5.3.1.1) [Homo sapiens TPI1; Mus musculus Tpi1; Saccharomyces cerevisiae S288C TPI1; Escherichia coli K-12 tpiA; Arabidopsis thaliana TIM, CTIMC; Bacillus subtilis subsp. subtilis str. 168 tpiA]
   note: natural substrates
   ids: KEGG R01015; MetaCyc TRIOSEPISOMERIZATION-RXN; SABIO-RK 4; BRENDA BR219
Gene names in square brackets are Swiss-Prot proteins with that EC number.